# ZNF385C
Organism: Homo sapiens
Identifier: Q66K41
Protein name: Zinc finger protein 385C

Regulation collected from pathway and interaction resources:
1. Binding partners, no direction known: BOLL [HuRI, IntAct; PMID 25416956, 32814053]; THAP1 [HuRI, IntAct; PMID 21516116, 25416956]

Intercellular roles and location: intracellular